Angiopoietin-like protein 8 regulatory pathway
Organism: Homo sapiens. WikiPathways WP3915.
Classified as: angiopoietin signaling pathway; hepatocyte; regulatory pathway; insulin signaling pathway

The hepatic ANGPTL8 (Angiopoietin Like Protein 8) regulatory pathway represents an up-to-date curated interactive pathway for all of the interactions from the known regulators of ANGPTL8 and updated signaling events of insulin signaling in the liver. 

Proteins on this pathway have targeted assays available via the CPTAC Assay Portal.

Interactions (the order is not curated; it follows the arrows of the diagram):
1. PTP (PTPN1) -| INSR (KEGG Pathway hsa04910; PMID 8702689, 10692429, 8826975)
2. PTP (PTPN1) -| (IRS1, IRS2, IRS4) (KEGG Pathway hsa04910; PMID 8702689, 10692429, 8826975)
3. INSR -> (SHC2, SHC3, SHC1) (KEGG Pathway hsa04910; PMID 11742412, 16493415)
4. INSR -> (IRS1, IRS2, IRS4)
5. (SHC2, SHC3, SHC1) -> (SOS1, SOS2, GRB2) (KEGG Pathway hsa04910)
6. (SOS1, SOS2, GRB2) -> RAS (HRAS) (KEGG Pathway hsa04910)
7. RAS (HRAS) -> RAF1 (KEGG Pathway hsa04910)
8. RAF1 -> MEK/MAP kinases (MAP2K1, MAP3K7, MAPK14, MAPK1, MAP2K2, MAP3K2, MAP3K6, MAPK8, MAP4K1, MAP3K11, MAP4K3, MAPK10, MAP2K7, MAP3K4, MAP3K1, MAP3K12, MAPK4, MAPK11, MAP4K5, MAPK6, MAP4K4, MAPK3, MAP3K14, MAPK12, MAP2K5, MAP2K4, MAPK13, MAP3K5, MAPK9, MAPK7, MAP3K3, MAP3K9, MAP3K8, MAP2K6, MAP3K13, MAP4K2, MAP2K3, MAP3K10, MINK1) (KEGG Pathway hsa04910)
9. MEK/MAP kinases (MAP2K1, MAP3K7, MAPK14, MAPK1, MAP2K2, MAP3K2, MAP3K6, MAPK8, MAP4K1, MAP3K11, MAP4K3, MAPK10, MAP2K7, MAP3K4, MAP3K1, MAP3K12, MAPK4, MAPK11, MAP4K5, MAPK6, MAP4K4, MAPK3, MAP3K14, MAPK12, MAP2K5, MAP2K4, MAPK13, MAP3K5, MAPK9, MAPK7, MAP3K3, MAP3K9, MAP3K8, MAP2K6, MAP3K13, MAP4K2, MAP2K3, MAP3K10, MINK1) -> ANGPTL8 (PMID 26569053)
10. MEK/MAP kinases (MAP2K1, MAP3K7, MAPK14, MAPK1, MAP2K2, MAP3K2, MAP3K6, MAPK8, MAP4K1, MAP3K11, MAP4K3, MAPK10, MAP2K7, MAP3K4, MAP3K1, MAP3K12, MAPK4, MAPK11, MAP4K5, MAPK6, MAP4K4, MAPK3, MAP3K14, MAPK12, MAP2K5, MAP2K4, MAPK13, MAP3K5, MAPK9, MAPK7, MAP3K3, MAP3K9, MAP3K8, MAP2K6, MAP3K13, MAP4K2, MAP2K3, MAP3K10, MINK1) -> p90 Rsk kinases (RPS6KA5, RPS6KA6, RPS6KA4, RPS6KA1, RPS6KA2, RPS6KA3)
11. MEK/MAP kinases (MAP2K1, MAP3K7, MAPK14, MAPK1, MAP2K2, MAP3K2, MAP3K6, MAPK8, MAP4K1, MAP3K11, MAP4K3, MAPK10, MAP2K7, MAP3K4, MAP3K1, MAP3K12, MAPK4, MAPK11, MAP4K5, MAPK6, MAP4K4, MAPK3, MAP3K14, MAPK12, MAP2K5, MAP2K4, MAPK13, MAP3K5, MAPK9, MAPK7, MAP3K3, MAP3K9, MAP3K8, MAP2K6, MAP3K13, MAP4K2, MAP2K3, MAP3K10, MINK1) -> [Cell growth differentiation] (KEGG Pathway hsa04910)
12. ANGPTL8 -> AKT2 {pS473, pT308} (PMID 26387753)
13. ANGPTL8 -| LPL (PMID 23261442, 23150577, 22569073)
14. ANGPTL8 => [Autophagy signaling] (Experimenst were conducted using Human liver cell lines; PMID 24262987)
15. ANGPTL8 -> Erk signal transduction pathway (PMID 26569053)
16. ANGPTL8 -> Pancreatic beta cell proliferation (PMID 25720603)
17. ANGPTL8 -> [CD45+ hematopoietic- derived cell proliferation]
18. AKT2 {pS473, pT308} -> (CAP1, CBL, FLOT1, FLOT2, CBLC, CBLB) (PMID 23802099, 11742412)
19. (CAP1, CBL, FLOT1, FLOT2, CBLC, CBLB) -> (CRK, RAPGEF1) (PMID 11742412)
20. (CRK, RAPGEF1) -> RHOQ (PMID 11742412)
21. RHOQ -> (CIP42 (TRIP10), Exo70 (EXOC7)) (KEGG Pathway hsa04910; PMID 11742412)
22. (CIP42 (TRIP10), Exo70 (EXOC7)) -> Transport of GLUT4 transporters to plasma membrane (PMID 11742412)
23. LPL => [Triacylglyceride synthesis]
24. (IRS1, IRS2, IRS4) -> (PIK3CD, PIK3C3, PIK3R3, PIK3R1, PIK3C2G, PIK3R2, PIK3CG, PIK3CB, PIK3R4, PIK3C2A, PIK3CA) (PI3K binds to tyrosine phosphorylated IRS and is activated)
25. (IRS1, IRS2, IRS4) -> (SOS1, SOS2, GRB2) (KEGG Pathway hsa04910; PMID 16493415, 11742412)
26. PI(4,5)P2 -> PI(3,4,5)P3 (catalysed by (PIK3CD, PIK3C3, PIK3R3, PIK3R1, PIK3C2G, PIK3R2, PIK3CG, PIK3CB, PIK3R4, PIK3C2A, PIK3CA); PMID 11282018)
27. Glucose -> X-5-P (PMID 26490400)
28. Glucose -> (G-6-P, F-2,6-P2) (catalysed by GCK; KEGG Pathway hsa04911; PMID 26490400)
29. X-5-P -> PP2A (PMID 26490400)
30. PP2A -> CHREBP (MLXIPL) (PMID 26490400)
31. CHREBP (MLXIPL) -> ANGPTL8 (PMID 24852694)
32. (G-6-P, F-2,6-P2) -> CHREBP (MLXIPL) (PMID 26490400)
33. PDK (PDPK1) -> PKB/Akt isoforms (AKT1 {pT308}, AKT2 {pT308}) (PIP3 recruit phosphoinositide-dependent kinase-1 (PDK1) and its substrate kinase Akt to the plasma membrane.PDK1 is believed to be consitutively active There is a broad consensus that PDK1 mediates the T308 phosphorylation of AKT which is independent of the other phosphorylation of Akt.; PMID 9094314, 9228007)
34. PKB/Akt isoforms (AKT1 {pT308}, AKT2 {pT308}) -> PKB/Akt isoforms (AKT1 {pS473, pT308}, AKT2 {pS473, pT308}) (promoted by mTORC2 (mTOR:SIN1 (MAPKAP1) {p}:Rictor:mlst8 complex); PMID 26235620)
35. PKB/Akt isoforms (AKT1 {pT308}, AKT2 {pT308}) -| (TSC2, TSC1) (PMID 23802099, 16244323)
36. PKB/Akt isoforms (AKT1 {pT308}, AKT2 {pT308}) -> mTORC2 (mTOR:SIN1 (MAPKAP1) {p}:Rictor:mlst8 complex) (promoted by mTORC2 (SIN1 (MAPKAP1):Rictor:mTOR:mlst8 complex); PMID 26235620)
37. PKB/Akt isoforms (AKT1 {pS473, pT308}, AKT2 {pS473, pT308}) -| (TSC2, TSC1)
38. PKB/Akt isoforms (AKT1 {pS473, pT308}, AKT2 {pS473, pT308}) -| (FOXO1A, FOXO3A) (PMID 23802099, 16916938)
39. PKB/Akt isoforms (AKT1 {pS473, pT308}, AKT2 {pS473, pT308}) -| (GSK3A, GSK3B) (KEGG Pathway hsa04910")
40. (TSC2, TSC1) -| RHEB
41. RHEB -> mTORC1 (Raptor (RPTOR):mlst8:mTOR complex)
42. mTORC1 (Raptor (RPTOR):mlst8:mTOR complex) -| EIF4EBP1
43. mTORC1 (Raptor (RPTOR):mlst8:mTOR complex) => p70 S6 kinases (RPS6KB2, RPS6KB1)
44. EIF4EBP1 -| EIF4E
45. EIF4E -> [Protein synthesis and translation regulation]
46. p70 S6 kinases (RPS6KB2, RPS6KB1) -| (IRS1, IRS2, IRS4) (PMID 19683471)
47. p70 S6 kinases (RPS6KB2, RPS6KB1) -> [Protein synthesis and translation regulation]
48. p70 S6 kinases (RPS6KB2, RPS6KB1) -> LXR (NR1H3):RXRA complex (PMID 20698033)
49. LXR (NR1H3):RXRA complex -> CHREBP (MLXIPL) (PMID 21453770)
50. LXR (NR1H3):RXRA complex -> LXR target genes (SREBP1a-c (SREBF1), SREBP2 (SREBF2), [Transcription factors]) (WikiPathways WP1982; PMID 20698033)
51. LXR (NR1H3):RXRA complex -> LXR target genes (ABCG8, FASN, ABCG5, CYP3A4, CYP7A1, CYP2B6, [Drug and steroid metabolism], [Multi-drug resistance], [Lipogenesis], SCD) (WikiPathways WP2882; PMID 21908933)
52. LXR target genes (SREBP1a-c (SREBF1), SREBP2 (SREBF2), [Transcription factors]) -> ANGPTL8 (dashed line; SREBP1a and SREBP2 have been show to affect the positive regulation of ANGPTL8 in mice whereas SREBP1c has been reported for same in Humans.; PMID 26254015, 23150577)
53. LXR target genes (SREBP1a-c (SREBF1), SREBP2 (SREBF2), [Transcription factors]) -| LXR (NR1H3):RXRA complex (PMID 21310851)
54. LXR target genes (SREBP1a-c (SREBF1), SREBP2 (SREBF2), [Transcription factors]) -> [SREBP pathway] (PMID 23516131)
55. (FOXO1A, FOXO3A) -> SEST3 (SESN3) (PMID 21440577, 20412774)
56. (FOXO1A, FOXO3A) -> Rictor (PMID 20412774)
57. (FOXO1A, FOXO3A) -> INSR (PMID 17234883, 21440577)
58. (FOXO1A, FOXO3A) -> (FBP (FBP1), G6PC (G6PC1), PEPCK (PCK1)) (KEGG Pathway hsa04910)
59. SEST3 (SESN3) -> Ampk isoforms (AMPKy3 (PRKAG3), AMPKa1 (PRKAA1), AMPKy2 (PRKAG2), AMPKy1 (PRKAG1), AMPKb2 (PRKAB2), AMPKb1 (PRKAB1), AMPKa2 (PRKAA2)) (PMID 20412774, 21440577)
60. Ampk isoforms (AMPKy3 (PRKAG3), AMPKa1 (PRKAA1), AMPKy2 (PRKAG2), AMPKy1 (PRKAG1), AMPKb2 (PRKAB2), AMPKb1 (PRKAB1), AMPKa2 (PRKAA2)) -> [AMPK pathway]
61. Ampk isoforms (AMPKy3 (PRKAG3), AMPKa1 (PRKAA1), AMPKy2 (PRKAG2), AMPKy1 (PRKAG1), AMPKb2 (PRKAB2), AMPKb1 (PRKAB1), AMPKa2 (PRKAA2)) -> PPARalpha (PMID 26254015)
62. Ampk isoforms (AMPKy3 (PRKAG3), AMPKa1 (PRKAA1), AMPKy2 (PRKAG2), AMPKy1 (PRKAG1), AMPKb2 (PRKAB2), AMPKb1 (PRKAB1), AMPKa2 (PRKAA2)) -| LXR (NR1H3):RXRA complex (PMID 20698033)
63. PPARalpha -| LXR (NR1H3):RXRA complex (PMID 26254015)
64. Rictor -> mTORC2 (SIN1 (MAPKAP1):Rictor:mTOR:mlst8 complex) (PMID 20412774)
65. (FBP (FBP1), G6PC (G6PC1), PEPCK (PCK1)) -> [Glycolysis-gluconeogenesis]
66. (GSK3A, GSK3B) -| GS (GYS1) (KEGG Pathway hsa04910)
67. GS (GYS1) -> glycogen
68. glycogen -> [Glycogenesis]
69. INSR + Glucose -> ANGPTL8 (dashed line; PMID 26387753, 24379912)
70. (RXRA, THRA) -> CHREBP (MLXIPL) (PMID 21453770, 19324998)
71. Ampk isoforms -> (TSC2, TSC1) (AMPK phosphorylates TSC2 to activate the complex and in turn inhibit mtorc1.; PMID 21440577)
72. SLC16A2 -> T3 (KEGG Pathway hsa04919)
73. T3 is required for RXRA (Experimenst were conducted using Human liver cell lines; PMID 24262987)
74. T3 is required for (THRB, RXRA) (Experimenst were conducted using Human liver cell lines; PMID 24262987)
75. RXRA -> ANGPTL8 (Experimenst were conducted using Human liver cell lines; PMID 24262987)
76. (THRB, RXRA) -> CHREBP (MLXIPL) (PMID 21453770, 19324998)
77. (THRB, RXRA) => ANGPTL8 (Experimenst were conducted using Human liver cell lines; PMID 24262987)
78. amino acids -> mTORC1 (Raptor (RPTOR):mlst8:mTOR complex)
79. SLCO1C1 -> T4 (KEGG Pathway hsa04919)
80. T4 -> T3 (catalysed by DIO2; In humans 80 percent T3 is contributed via regulation from deiodinases especially DIO2.; The local thyroid hormone signaling is coupled with nutritional availaibility via insulin signaling.; KEGG Pathway hsa04919; PMID 26499800)
81. FOXO1A -| DIO2 (Foxo1 represses DIO2 during fasting.However the nutritional regulation of insulin signaling pathway leads to its derepression and turning on the conversion of T4 to T3.; A combination of animal and cell models were utilized to establish this link.The links has been reported to occur in metabolicacly responsive tisuues including Liver, Brown ADipose tissue and skeletal muscle.; PMID 26499800)
82. [Insulin signaling pathway] -> (FOXO1A, FOXO3A) (PMID 26499800)
83. [Insulin signaling pathway] -> LXR target genes (SREBP1a-c (SREBF1), SREBP2 (SREBF2), [Transcription factors]) (PMID 23516131)

Also drawn, without a connecting line: Insulin; GLUT4 (SLC2A4); GLUT1 (SLC2A1)

Genes and proteins (134): PIK3CD, PIK3C3, PTPN1, IRS1, SLC2A1, FBP1, GYS1, RHEB, G6PC1, PIK3R3, PIK3R1, PCK1, IRS2, PIK3C2G, PIK3R2, INSR, RPS6KB2, SOS1, PIK3CG, IRS4, TSC2, PIK3CB, MAPKAP1, MLXIPL, SLC2A4, TRIP10, TSC1, RPTOR, RPS6KB1, SREBF1, LPL, MLST8, GCK, RICTOR, INS, PIK3R4, HRAS, NR1H3, SOS2, EXOC7, RAF1, SREBF2, MTOR, SESN3, GRB2, PIK3C2A, PIK3CA, DIO2, RXRA, THRA, THRB, SLC16A2, SLCO1C1, ANGPTL8, SHC2, SHC3, SHC1, GSK3A, GSK3B, PDPK1, AKT1, AKT2, EIF4E, EIF4EBP1, FOXO1, FOXO3, CAP1, CBL, FLOT1, FLOT2, CRK, RAPGEF1, RHOQ, ABCG8, FASN, ABCG5, CYP3A4, CYP7A1, CYP2B6, SCD, MAP2K1, MAP3K7, MAPK14, MAPK1, MAP2K2, RPS6KA5, MAP3K2, MAP3K6, MAPK8, MAP4K1, MAP3K11, MAP4K3, MAPK10, RPS6KA6, MAP2K7, MAP3K4, MAP3K1, MAP3K12, MAPK4, RPS6KA4, MAPK11, MAP4K5, MAPK6, MAP4K4, MAPK3, MAP3K14, MAPK12, MAP2K5, MAP2K4, MAPK13, RPS6KA1, RPS6KA2, MAP3K5, RPS6KA3, MAPK9, MAPK7, MAP3K3, MAP3K9, MAP3K8, MAP2K6, MAP3K13, MAP4K2, MAP2K3, MAP3K10, MINK1, CBLC, CBLB, PRKAG3, PRKAA1, PRKAG2, PRKAG1, PRKAB2, PRKAB1, PRKAA2

Metabolites: PI(3,4,5)P3, X-5-P, PI(4,5)P2, Glucose, glycogen, G-6-P, amino acids, F-2,6-P2, T3, T4

Linked pathways: AMPK pathway; CD45+ hematopoietic- derived cell proliferation; Glycolysis-gluconeogenesis; Insulin signaling pathway; Autophagy signaling; Glycogenesis; Triacylglyceride synthesis; Protein synthesis and translation regulation; SREBP pathway; Cell growth differentiation; Drug and steroid metabolism; Multi-drug resistance; Lipogenesis; Transcription factors
Diagram labels: Glucose uptake; Hepatocyte; Insulin receptor substrates; PI 3-kinase isoforms; T3 and T4 intracelullar uptake; Legend; Activation; Activation from within the pathway; Inhibition; Catalysis; Undefined mechanism
Notes on components:
- PI(3,4,5)P3: Phosphatidylinositol-3,4,5-trisphosphate(PIP3)
- PTP (PTPN1): PTPs catalyze the hydrolysis of the phosphate monoesters specifically on tyrosine residues. Members of the PTP family share a highly conserved catalytic motif, which is essential for the catalytic activity. PTPs are known to be signaling molecules that regulate a variety of cellular processes including cell growth, differentiation, mitotic cycle, and oncogenic transformation. This PTP has been shown to act as a negative regulator of insulin signaling by dephosphorylating the phosphotryosine residues of insulin receptor kinase
- ANGPTL8: synonyms: RIFL; TD26; PRO1185; PVPA599; C19orf80
- CYP7A1: is not affected in human
Literature for components:
- PTP (PTPN1): PMID 11282018
- [CD45+ hematopoietic- derived cell proliferation]: PMID 27410263
- CHREBP (MLXIPL): PMID 24852694
- RXRA: PMID 15610735, 11803135
- ABCG8: PMID 21908933
- FASN: PMID 15581595
- ABCG5: PMID 21908933
- CYP3A4: PMID 15581595
- CYP7A1: PMID 15581595
- CYP2B6: PMID 15581595
References:
- Hashimoto K et al. (2009) Carbohydrate response element binding protein gene expression is positively regulated by thyroid hormone. Endocrinology. PMID 19324998
- Vadlakonda L et al. (2013) The Paradox of Akt-mTOR Interactions. Front Oncol. PMID 23802099
- Hashimoto K et al. (2011) Crosstalk of thyroid hormone receptor and liver X receptor in lipid metabolism and beyond [Review]. Endocr J. PMID 21908933
- Stokoe D et al. (1997) Dual role of phosphatidylinositol-3,4,5-trisphosphate in the activation of protein kinase B. Science. PMID 9228007
- Yang YM et al. (2010) AMPK-associated signaling to bridge the gap between fuel metabolism and hepatocyte viability. World J Gastroenterol. PMID 20698033
- Raghow R (2013) Betatrophin: A liver-derived hormone for the pancreatic β-cell proliferation. World J Diabetes. PMID 24379912
- . PMID 8826975
- Li Y et al. (2002) Induction of human liver X receptor alpha gene expression via an autoregulatory loop mechanism. Mol Endocrinol. PMID 11875109
- Tanti JF et al. (2009) Cellular mechanisms of insulin resistance: role of stress-regulated serine kinases and insulin receptor substrates (IRS) serine phosphorylation. Curr Opin Pharmacol. PMID 19683471
- Bevan P (2001) Insulin signalling. J Cell Sci. PMID 11282018
- Xu RX et al. (2004) A structural basis for constitutive activity in the human CAR/RXRalpha heterodimer. Mol Cell. PMID 15610735
- Calera MR et al. (2000) Dynamics of protein-tyrosine phosphatases in rat adipocytes. J Biol Chem. PMID 10692429
- Tseng YH et al. (2014) Chromosome 19 open reading frame 80 is upregulated by thyroid hormone and modulates autophagy and lipid metabolism. Autophagy. PMID 24262987
- Yang G et al. (2015) A Positive Feedback Loop between Akt and mTORC2 via SIN1 Phosphorylation. Cell Rep. PMID 26235620
- Lee J et al. (2015) AMP-activated protein kinase suppresses the expression of LXR/SREBP-1 signaling-induced ANGPTL8 in HepG2 cells. Mol Cell Endocrinol. PMID 26254015
- Zhang Y et al. (2016) Angiopoietin-like protein 8 (betatrophin) is a stress-response protein that down-regulates expression of adipocyte triglyceride lipase. Biochim Biophys Acta. PMID 26569053
- Hay N (2011) Interplay between FOXO, TOR, and Akt. Biochim Biophys Acta. PMID 21440577
- Poupeau A et al. (2011) Cross-regulation of hepatic glucose metabolism via ChREBP and nuclear receptors. Biochim Biophys Acta. PMID 21453770
- Fu Z et al. (2014) Elevated circulating lipasin/betatrophin in human type 2 diabetes and obesity. Sci Rep. PMID 24852694
- Handschin C et al. (2005) Regulatory network of lipid-sensing nuclear receptors: roles for CAR, PXR, LXR, and FXR. Arch Biochem Biophys. PMID 15581595
- Cox AR et al. (2016) Resolving Discrepant Findings on ANGPTL8 in β-Cell Proliferation: A Collaborative Approach to Resolving the Betatrophin Controversy. PLoS One. PMID 27410263
- Daemen S et al. (2013) A pathway approach to investigate the function and regulation of SREBPs. Genes Nutr. PMID 23516131
- Chen J et al. (2015) In vivo targeted delivery of ANGPTL8 gene for beta cell regeneration in rats. Diabetologia. PMID 25720603
- Lartey LJ et al. (2015) Coupling between Nutrient Availability and Thyroid Hormone Activation . PMID 26499800
- Rong Guo X et al. (2016) ANGPTL8/betatrophin alleviates insulin resistance via the Akt-GSK3β or Akt-FoxO1 pathway in HepG2 cells. Exp Cell Res. PMID 26387753
- Saltiel AR et al. (2001) Insulin signalling and the regulation of glucose and lipid metabolism. Nature. PMID 11742412
- Ren G et al. (2012) Identification of RIFL, a novel adipocyte-enriched insulin target gene with a role in lipid metabolism. Am J Physiol Endocrinol Metab. PMID 22569073
- Marr MT 2nd et al. (2007) IRES-mediated functional coupling of transcription and translation amplifies insulin receptor feedback. Genes Dev. PMID 17234883
- Chen CC et al. (2010) FoxOs inhibit mTORC1 and activate Akt by inducing the expression of Sestrin3 and Rictor. Dev Cell. PMID 20412774
- Guo S et al. (2006) The reciprocal stability of FOXO1 and IRS2 creates a regulatory circuit that controls insulin signaling. Mol Endocrinol. PMID 16916938
- Yellaturu CR et al. (2009) Insulin enhances post-translational processing of nascent SREBP-1c by promoting its phosphorylation and association with COPII vesicles. J Biol Chem. PMID 19158095
- Cai Y et al. (2002) The role of hepatocyte RXR alpha in xenobiotic-sensing nuclear receptor-mediated pathways. Eur J Pharm Sci. PMID 11803135
- Alessi DR et al. (1997) Characterization of a 3-phosphoinositide-dependent protein kinase which phosphorylates and activates protein kinase Balpha. Curr Biol. PMID 9094314
- Kenner KA et al. (1996) Protein-tyrosine phosphatase 1B is a negative regulator of insulin- and insulin-like growth factor-I-stimulated signaling. J Biol Chem. PMID 8702689
- Ou Z et al. (2011) MicroRNA hsa-miR-613 targets the human LXRα gene and mediates a feedback loop of LXRα autoregulation. Mol Endocrinol. PMID 21310851
- Owen JL et al. (2012) Insulin stimulation of SREBP-1c processing in transgenic rat hepatocytes requires p70 S6-kinase. Proc Natl Acad Sci U S A. PMID 22927400
- Quagliarini F et al. (2012) Atypical angiopoietin-like protein that regulates ANGPTL3. Proc Natl Acad Sci U S A. PMID 23150577
- Krycer JR et al. (2010) The Akt-SREBP nexus: cell signaling meets lipid metabolism. Trends Endocrinol Metab. PMID 20117946
- Kwiatkowski DJ et al. (2005) Tuberous sclerosis: a GAP at the crossroads of multiple signaling pathways. Hum Mol Genet. PMID 16244323
- Taniguchi CM et al. (2006) Critical nodes in signalling pathways: insights into insulin action. Nat Rev Mol Cell Biol. PMID 16493415
- Fu Z et al. (2013) Lipasin, thermoregulated in brown fat, is a novel but atypical member of the angiopoietin-like protein family. Biochem Biophys Res Commun. PMID 23261442
- Wang Y et al. (2015) Transcriptional regulation of hepatic lipogenesis. Nat Rev Mol Cell Biol. PMID 26490400